A biochemical reaction

[Equation]
4 2-Aminophenol + 3 Oxygen <=> 2 2-Aminophenoxazin-3-one + 6 H2O

[Compounds]
  H2O (C00001, H2O)
  Oxygen (C00007, O2)
  2-Aminophenol (C01987, C6H7NO)
  2-Aminophenoxazin-3-one (C02161, C12H8N2O2)

[Substrate-product pairs]
  2-Aminophenol / 2-Aminophenoxazin-3-one (RC00767)
  2-Aminophenol / 2-Aminophenoxazin-3-one (RC02319)

[Pathways]
  Tryptophan metabolism (map00380)
  Metabolic pathways (map01100)

This reaction is 2-aminophenol:oxygen oxidoreductase (dimerizing).
KEGG reaction R00074

[Enzymes]
  o-aminophenol oxidase (EC 1.10.3.4)

[Orthologs]
  grixazone synthase / o-aminophenol oxidase (griF, K20204)
  o-aminophenol oxidase (phsA, K20219)

[Comment]
  multi-step reaction (see R08762+R08763)

[Cross-references]
  RHEA: 40966

[References]
  NAIR PM and VINING LC. ESOPHENOXAZINE SYNTHASE APOENZYME FROM PYCNOPORUS COCCINEUS. Biochim Biophys Acta 96:318-27 (1965) PMID:14298835
  Subba Rao PV and Vaidyanathan CS. Studies on the metabolism of o-aminophenol. Purification and properties of isophenoxazine synthase from Bauhenia monandra. Arch Biochem Biophys 118:388-94 (1967) PMID:4166439
  Suzuki H et al. A novel o-aminophenol oxidase responsible for formation of the phenoxazinone chromophore of grixazone. J Biol Chem 281:824-33 (2006) PMID:16282322
